Pathway: L-proline biosynthesis
Organism: Pseudomonas entomophila (strain DSM 28517 / CCUG 61470 / CECT 7985 / L48)

Class: Amino-acid biosynthesis

Sub-pathway: L-glutamate 5-semialdehyde from L-glutamate
Step 1 of 2: Glutamate 5-kinase, gene proB (PSEEN0829), UniProt Q1IF12, EC 2.7.2.11
  L-glutamate + ATP = L-glutamyl 5-phosphate + ADP [RHEA:14877]
  Location: Cytoplasm
  Function: Catalyzes the transfer of a phosphate group to glutamate to form L-glutamate 5-phosphate.
  Evidence for the pathway: by sequence model
Step 2 of 2: Gamma-glutamyl phosphate reductase, gene proA (PSEEN4830), UniProt Q1I4F0, EC 1.2.1.41
  L-glutamate 5-semialdehyde + phosphate + NADP(+) = L-glutamyl 5-phosphate + NADPH + H(+) [RHEA:19541]
  Location: Cytoplasm
  Function: Catalyzes the NADPH-dependent reduction of L-glutamate 5-phosphate into L-glutamate 5-semialdehyde and phosphate. The product spontaneously undergoes cyclization to form 1-pyrroline-5-carboxylate.
  Evidence for the pathway: by sequence model
